RHEA:70599: a 2-acyl-sn-glycero-3-phosphoethanolamine + a fatty acyl-CoA = a 1,2-diacyl-sn-glycero-3-phosphoethanolamine + CoA

Left side:
- a 2-acyl-sn-glycero-3-phosphoethanolamine [2-acyl-sn-glycero-3-phosphoethanolamine zwitterion]: CHEBI:65213; formula C6H13NO7PR, charge 0; SMILES *C(=O)O[C@H](CO)COP(=O)([O-])OCC[NH3+]
- a fatty acyl-CoA [fatty acyl-CoA(4−)]: CHEBI:77636; formula C22H31N7O17P3SR, charge -4; SMILES *C(=O)SCCNC(=O)CCNC(=O)[C@H](O)C(C)(C)COP(=O)([O-])OP(=O)([O-])OC[C@H]1O[C@@H](n2cnc3c(N)ncnc32)[C@H](O)[C@@H]1OP(=O)([O-])[O-]
Right side:
- a 1,2-diacyl-sn-glycero-3-phosphoethanolamine [1,2-diacyl-sn-glycero-3-phosphoethanolamine zwitterion]: CHEBI:64612; formula C7H12NO8PR2, charge 0; SMILES [1*]C(=O)OC[C@H](COP(=O)([O-])OCC[NH3+])OC([2*])=O
- CoA [coenzyme A(4−)]: CHEBI:57287; formula C21H32N7O16P3S, charge -4; SMILES CC(C)(COP(=O)([O-])OP(=O)([O-])OC[C@H]1O[C@@H](n2cnc3c(N)ncnc32)[C@H](O)[C@@H]1OP(=O)([O-])[O-])[C@@H](O)C(=O)NCCC(=O)NCCS
Reaction SMILES (left to right): *C(=O)O[C@H](CO)COP(=O)([O-])OCC[NH3+].*C(=O)SCCNC(=O)CCNC(=O)[C@H](O)C(C)(C)COP(=O)([O-])OP(=O)([O-])OC[C@H]1O[C@@H](N2C=NC3=C2N=CN=C3N)[C@H](O)[C@@H]1OP(=O)([O-])[O-]>>[1*]C(=O)OC[C@H](COP(=O)([O-])OCC[NH3+])OC([2*])=O.CC(C)(COP(=O)([O-])OP(=O)([O-])OC[C@H]1O[C@@H](N2C=NC3=C2N=CN=C3N)[C@H](O)[C@@H]1OP(=O)([O-])[O-])[C@@H](O)C(=O)NCCC(=O)NCCS
Status: approved, chemically balanced.
General form of 3 reaction(s):
- a 2-acyl-sn-glycero-3-phosphoethanolamine + octadecanoyl-CoA = 1-octadecanoyl-2-acyl-sn-glycero-3-phosphoethanolamine + CoA (RHEA:70583)
- a 2-acyl-sn-glycero-3-phosphoethanolamine + hexadecanoyl-CoA = 1-hexadecanoyl-2-acyl-sn-glycero-3-phosphoethanolamine + CoA (RHEA:70595)
- 2-(9Z-octadecenoyl)-sn-glycero-3-phosphoethanolamine + (9Z)-octadecenoyl-CoA = 1,2-di-(9Z-octadecenoyl)-sn-glycero-3-phosphoethanolamine + CoA (RHEA:86883)

Enzymes curated in Swiss-Prot (2 proteins, 2 organisms):
- Homo sapiens (Human): LPGAT1, Acyl-CoA:lysophosphatidylglycerol acyltransferase 1 (Q92604; physiological direction left-to-right; experimental; PMID:36049524)
- Mus musculus (Mouse): Lpgat1, Acyl-CoA:lysophosphatidylglycerol acyltransferase 1 (Q91YX5; physiological direction left-to-right; experimental; PMID:35131264)
